A KEGG ortholog group

[Reactions catalysed]
  6-Deoxyerythronolide B + 2 Reduced ferredoxin + 2 H+ + Oxygen <=> Erythronolide B + 2 Oxidized ferredoxin + H2O (R05270)

[Pathways]
  Biosynthesis of 12-, 14- and 16-membered macrolides (map00522)
  Type I polyketide structures (map01052)
  Metabolic pathways (map01100)
  Biosynthesis of secondary metabolites (map01110)

[Modules]
  Erythromycin biosynthesis, propanoyl-CoA + methylmalonyl-CoA => deoxyerythronolide B => erythromycin A/B (M00774)

[Functional classification]
  KEGG Orthology (KO) > Brite Hierarchies > Protein families: metabolism > Polyketide biosynthesis proteins
  KEGG Orthology (KO) > Brite Hierarchies > Protein families: metabolism > Cytochrome P450
  Enzymes > 1. Oxidoreductases > 1.14  Acting on paired donors, with incorporation or reduction of molecular oxygen > 1.14.15  With reduced iron-sulfur protein as one donor, and incorporation of one atom of oxygen into the other donor > 1.14.15.35  this ortholog
  Polyketide biosynthesis proteins > Polyketide tailoring proteins > Oxygenase
  Cytochrome P450 > Cytochrome P450, bacteria type > CYP107 family

Name of this ortholog: 6-deoxyerythronolide B hydroxylase
KEGG ortholog K14366
Symbol: eryF, CYP107A
EC: 1.14.15.35

[Cross-references]
  COG: COG2124

[References]
  Weber JM et al. An erythromycin derivative produced by targeted gene disruption in Saccharopolyspora erythraea. Science 252:114-7 (1991) PMID:2011746
  Savino C et al. Investigating the structural plasticity of a cytochrome P450: three-dimensional structures of P450 EryK and binding to its physiological substrate. J Biol Chem 284:29170-9 (2009) doi:10.1074/jbc.M109.003590
